Dihydrofolate reductase (DHFR, UniProt P00374)

Organism: Homo sapiens
EC: 1.5.1.3
Copies in the complex: 2

Reactions catalysed
Dihydrofolic acid + NADP <=> Folic acid + NADPH
Tetrahydrofolic acid + NADP <=> Dihydrofolic acid + NADPH
7,8-Dihydroneopterin + NADPH <= NADP + Tetrahydrobiopterin + Water

Function
Key enzyme in folate metabolism. Contributes to the de novo mitochondrial thymidylate biosynthesis pathway. Catalyzes an essential reaction for de novo glycine and purine synthesis, and for DNA precursor synthesis. Binds its own mRNA and that of DHFRL1.